Transport, extracellular in Homo sapiens (part 5 of 15)
Subsystem of Swainston2016 - Reconstruction of human metabolic network (Recon 2.2) (BioModels MODEL1603150001), a genome-scale metabolic model of Homo sapiens. It holds 1472 reactions and 242 genes.

356. Amino Acid-Polyamine-Organocation (APC) TCDB:2.A.3.8.15
   L-argininium(1+) [extracellular space] + L-tryptophan [cytoplasm] -> L-argininium(1+) [cytoplasm] + L-tryptophan [extracellular space]
   Genes: SLC7A9 [HGNC:11067]
   Evidence: PMID 14770309, 14770310

357. Y+LAT2 Utilized transport
   sodium(1+) [extracellular space] + L-argininium(1+) [cytoplasm] + L-leucine [extracellular space] -> sodium(1+) [cytoplasm] + L-argininium(1+) [extracellular space] + L-leucine [cytoplasm]
   Genes: SLC7A6 [HGNC:11064]
   Evidence: PMID 14770309, 14770310

358. Amino Acid-Polyamine-Organocation (APC) TCDB:2.A.3.8.15
   L-argininium(1+) [extracellular space] + L-phenylalanine [cytoplasm] -> L-argininium(1+) [cytoplasm] + L-phenylalanine [extracellular space]
   Genes: SLC7A9 [HGNC:11067]
   Evidence: PMID 14770309, 14770310

359. Y+LAT2 Utilized transport
   sodium(1+) [extracellular space] + L-argininium(1+) [cytoplasm] + L-proline [extracellular space] -> sodium(1+) [cytoplasm] + L-argininium(1+) [extracellular space] + L-proline [cytoplasm]
   Genes: SLC7A6 [HGNC:11064]
   Evidence: PMID 14770309, 14770310

360. Amino Acid-Polyamine-Organocation (APC) TCDB:2.A.3.8.15
   L-argininium(1+) [extracellular space] + L-tyrosine [cytoplasm] -> L-argininium(1+) [cytoplasm] + L-tyrosine [extracellular space]
   Genes: SLC7A9 [HGNC:11067]
   Evidence: PMID 14770309, 14770310

361. Y+LAT2 Utilized transport
   sodium(1+) [extracellular space] + L-asparagine [extracellular space] + L-argininium(1+) [cytoplasm] -> sodium(1+) [cytoplasm] + L-asparagine [cytoplasm] + L-argininium(1+) [extracellular space]
   Genes: SLC7A6 [HGNC:11064]
   Evidence: PMID 14770309, 14770310

362. Amino Acid-Polyamine-Organocation (APC) TCDB:2.A.3.8.15
   L-cysteine [cytoplasm] + L-argininium(1+) [extracellular space] -> L-cysteine [extracellular space] + L-argininium(1+) [cytoplasm]
   Genes: SLC7A9 [HGNC:11067]
   Evidence: PMID 14770309, 14770310

363. Y+LAT2 Utilized transport
   sodium(1+) [extracellular space] + L-argininium(1+) [cytoplasm] + L-valine [extracellular space] -> sodium(1+) [cytoplasm] + L-argininium(1+) [extracellular space] + L-valine [cytoplasm]
   Genes: SLC7A6 [HGNC:11064]
   Evidence: PMID 14770309, 14770310

364. Amino Acid-Polyamine-Organocation (APC) TCDB:2.A.3.8.15
   L-argininium(1+) [extracellular space] + L-leucine [cytoplasm] -> L-argininium(1+) [cytoplasm] + L-leucine [extracellular space]
   Genes: SLC7A9 [HGNC:11067]
   Evidence: PMID 14770309, 14770310

365. Y+LAT2 Utilized transport
   sodium(1+) [extracellular space] + L-threonine [extracellular space] + L-argininium(1+) [cytoplasm] -> sodium(1+) [cytoplasm] + L-threonine [cytoplasm] + L-argininium(1+) [extracellular space]
   Genes: SLC7A6 [HGNC:11064]
   Evidence: PMID 14770309, 14770310

366. Amino Acid-Polyamine-Organocation (APC) TCDB:2.A.3.8.15
   L-argininium(1+) [extracellular space] + L-proline [cytoplasm] -> L-argininium(1+) [cytoplasm] + L-proline [extracellular space]
   Genes: SLC7A9 [HGNC:11067]
   Evidence: PMID 14770309, 14770310

367. Y+LAT2 Utilized transport
   sodium(1+) [extracellular space] + L-argininium(1+) [cytoplasm] + L-homoserine [extracellular space] -> sodium(1+) [cytoplasm] + L-argininium(1+) [extracellular space] + L-homoserine [cytoplasm]
   Genes: SLC7A6 [HGNC:11064]
   Evidence: PMID 14770309, 14770310

368. Amino Acid-Polyamine-Organocation (APC) TCDB:2.A.3.8.15
   L-asparagine [cytoplasm] + L-argininium(1+) [extracellular space] -> L-asparagine [extracellular space] + L-argininium(1+) [cytoplasm]
   Genes: SLC7A9 [HGNC:11067]
   Evidence: PMID 14770309, 14770310

369. Y+LAT2 Utilized transport
   sodium(1+) [extracellular space] + L-argininium(1+) [cytoplasm] + L-isoleucine [extracellular space] -> sodium(1+) [cytoplasm] + L-argininium(1+) [extracellular space] + L-isoleucine [cytoplasm]
   Genes: SLC7A6 [HGNC:11064]
   Evidence: PMID 14770309, 14770310

370. Amino Acid-Polyamine-Organocation (APC) TCDB:2.A.3.8.15
   L-argininium(1+) [extracellular space] + L-valine [cytoplasm] -> L-argininium(1+) [cytoplasm] + L-valine [extracellular space]
   Genes: SLC7A9 [HGNC:11067]
   Evidence: PMID 14770309, 14770310

371. transport of Alanine by y+LAT1 or y+LAT2 with co-transporter of h in small intestine and kidney
   H+ [extracellular space] + L-alanine [extracellular space] + L-argininium(1+) [cytoplasm] -> H+ [cytoplasm] + L-alanine [cytoplasm] + L-argininium(1+) [extracellular space]
   Genes: (SLC3A2 [HGNC:11026] and SLC7A6 [HGNC:11064]) or (SLC3A2 [HGNC:11026] and SLC7A7 [HGNC:11065])
   Evidence: PMID 11546643, 18195088
   Note: y+LAT1 and y+LAT2 transporters requires CD98 for sequesterization to the plasma membrane. Acts as an amino acid exchanger, with influx of neutral aminoa acids and efflux of cationic amino acid, requires Na+ for optimal activity. Can also operate with H+ in absence of Na+ (PMID: 11546643).

372. Amino Acid-Polyamine-Organocation (APC) TCDB:2.A.3.8.15
   L-threonine [cytoplasm] + L-argininium(1+) [extracellular space] -> L-threonine [extracellular space] + L-argininium(1+) [cytoplasm]
   Genes: SLC7A9 [HGNC:11067]
   Evidence: PMID 14770309, 14770310

373. transport of Glutamine by y+LAT1 or y+LAT2 with co-transporter of h in small intestine and kidney
   H+ [extracellular space] + L-glutamine [extracellular space] + L-argininium(1+) [cytoplasm] -> H+ [cytoplasm] + L-glutamine [cytoplasm] + L-argininium(1+) [extracellular space]
   Genes: (SLC3A2 [HGNC:11026] and SLC7A6 [HGNC:11064]) or (SLC3A2 [HGNC:11026] and SLC7A7 [HGNC:11065])
   Evidence: PMID 11546643, 18195088
   Note: y+LAT1 and y+LAT2 transporters requires CD98 for sequesterization to the plasma membrane. Acts as an amino acid exchanger, with influx of neutral aminoa acids and efflux of cationic amino acid, requires Na+ for optimal activity. Can also operate with H+ in absence of Na+ (PMID: 11546643).

374. Amino Acid-Polyamine-Organocation (APC) TCDB:2.A.3.8.15
   L-argininium(1+) [extracellular space] + L-homoserine [cytoplasm] -> L-argininium(1+) [cytoplasm] + L-homoserine [extracellular space]
   Genes: SLC7A9 [HGNC:11067]
   Evidence: PMID 14770309, 14770310

375. Transport of L-Histidine by y+LAT1 or y+LAT2 transporters in small intestine and kidney
   sodium(1+) [extracellular space] + L-argininium(1+) [cytoplasm] + L-histidine [extracellular space] -> sodium(1+) [cytoplasm] + L-argininium(1+) [extracellular space] + L-histidine [cytoplasm]
   Genes: (SLC3A2 [HGNC:11026] and SLC7A6 [HGNC:11064]) or (SLC3A2 [HGNC:11026] and SLC7A7 [HGNC:11065])
   Evidence: PMID 11546643, 18195088
   Note: y+LAT1 and y+LAT2 transporters requires CD98 for sequesterization to the plasma membrane. Acts as an amino acid exchanger, with influx of neutral aminoa acids and efflux of cationic amino acid, requires Na+ for optimal activity. Can also operate with H+ in absence of Na+ (PMID: 11546643).

376. Amino Acid-Polyamine-Organocation (APC) TCDB:2.A.3.8.15
   L-argininium(1+) [extracellular space] + L-isoleucine [cytoplasm] -> L-argininium(1+) [cytoplasm] + L-isoleucine [extracellular space]
   Genes: SLC7A9 [HGNC:11067]
   Evidence: PMID 14770309, 14770310

377. Transport of Histidine by y+LAT1 or y+LAT2 with co-transporter of h in small intestine and kidney
   H+ [extracellular space] + L-argininium(1+) [cytoplasm] + L-histidine [extracellular space] -> H+ [cytoplasm] + L-argininium(1+) [extracellular space] + L-histidine [cytoplasm]
   Genes: (SLC3A2 [HGNC:11026] and SLC7A6 [HGNC:11064]) or (SLC3A2 [HGNC:11026] and SLC7A7 [HGNC:11065])
   Evidence: PMID 11546643, 18195088
   Note: y+LAT1 and y+LAT2 transporters requires CD98 for sequesterization to the plasma membrane. Acts as an amino acid exchanger, with influx of neutral aminoa acids and efflux of cationic amino acid, requires Na+ for optimal activity. Can also operate with H+ in absence of Na+ (PMID: 11546643).

378. transport of L-Arginine into the intestinal cells by ATB0 transporter
   2 sodium(1+) [extracellular space] + L-argininium(1+) [extracellular space] + chloride [extracellular space] -> 2 sodium(1+) [cytoplasm] + L-argininium(1+) [cytoplasm] + chloride [cytoplasm]
   Genes: SLC6A14 [HGNC:11047]
   Evidence: PMID 18195088
   Note: ATB0 is both sodium and chloride coupled, with reaction stoichiometry 2Na+:1cl:1amino acid. The transporter is localted in the intestine, has a broad substrate specificity (both neutral and cationic amino acids), but is not involved in the transport of aspartate, glutamate and proline (PMID:18195088).

379. transport of Leucine by y+LAT1 or y+LAT2 with co-transporter of h in small intestine and kidney
   H+ [extracellular space] + L-argininium(1+) [cytoplasm] + L-leucine [extracellular space] -> H+ [cytoplasm] + L-argininium(1+) [extracellular space] + L-leucine [cytoplasm]
   Genes: (SLC3A2 [HGNC:11026] and SLC7A6 [HGNC:11064]) or (SLC3A2 [HGNC:11026] and SLC7A7 [HGNC:11065])
   Evidence: PMID 11546643, 18195088
   Note: y+LAT1 and y+LAT2 transporters requires CD98 for sequesterization to the plasma membrane. Acts as an amino acid exchanger, with influx of neutral aminoa acids and efflux of cationic amino acid, requires Na+ for optimal activity. Can also operate with H+ in absence of Na+ (PMID: 11546643).

380. hydrolysis of Leucylleucine in the small intestine for cellular uptake, EC 3.4.13
   H2O + Leucylleucine <-> 2 L-leucine  (cytoplasm)
   Genes: LAP3 [HGNC:18449]
   Evidence: PMID 1908238, 1931152
   Note: both pig(E.C. 3.4.11.5) and human (3.4.11.1) amino peptidase have similar amino acid sequence and catalytic properties (PMID: 1908238)

381. L-leucine transport via diffusion (extracellular to cytosol)
   L-leucine [extracellular space] <-> L-leucine [cytoplasm]
   Genes: SLC43A2 [HGNC:23087] or SLC43A1 [HGNC:9225]
   Evidence: PMID 12930836, 14624363, 15659399

382. Methionine/Leucine exchange (Met in)
   L-methionine [extracellular space] + L-leucine [cytoplasm] -> L-methionine [cytoplasm] + L-leucine [extracellular space]
   Genes: SLC3A2 [HGNC:11026] and SLC7A5 [HGNC:11063]
   Evidence: PMID 14770310
   Note: SAB see PMID 14770310

383. Amino Acid-Polyamine-Organocation (APC) TCDB:2.A.3.8.1
   glycine [extracellular space] + L-leucine [cytoplasm] <-> glycine [cytoplasm] + L-leucine [extracellular space]
   Genes: SLC7A5 [HGNC:11063]
   Evidence: PMID 14770309, 14770310

384. L-cysteine/glycine reversible exchanger
   L-cysteine [cytoplasm] + glycine [extracellular space] <-> L-cysteine [extracellular space] + glycine [cytoplasm]
   Genes: (SLC3A2 [HGNC:11026] and SLC7A10 [HGNC:11058]) or (SLC3A2 [HGNC:11026] and SLC7A8 [HGNC:11066])
   Evidence: PMID 10734121, 10863037, 14770310
   Note: Merged CYSGLYexR and CYSGLYex - (May 2011) IT

385. L-cysteine/L-asparagine Na-dependent exchange (Cys-L in)
   sodium(1+) [extracellular space] + L-asparagine [cytoplasm] + L-cysteine [extracellular space] -> sodium(1+) [cytoplasm] + L-asparagine [extracellular space] + L-cysteine [cytoplasm]
   Genes: SLC1A5 [HGNC:10943]
   Evidence: PMID 14530974
   Note: SAB see Kanai and Hediger 2004 (2003), PMID 14530974

386. L-cysteine/L-asparagine Na-dependent exchange (Asn-L in)
   sodium(1+) [extracellular space] + L-asparagine [extracellular space] + L-cysteine [cytoplasm] -> sodium(1+) [cytoplasm] + L-asparagine [cytoplasm] + L-cysteine [extracellular space]
   Genes: SLC1A5 [HGNC:10943]
   Evidence: PMID 14530974
   Note: SAB see Kanai and Hediger 2004 (2003), PMID 14530974

387. Asparagine transport (Na, H coupled)
   H+ [cytoplasm] + 2 sodium(1+) [extracellular space] + L-asparagine [extracellular space] <-> H+ [extracellular space] + 2 sodium(1+) [cytoplasm] + L-asparagine [cytoplasm]
   Genes: SLC38A3 [HGNC:18044] or SLC38A5 [HGNC:18070]
   Evidence: PMID 10823827, 12845534
   Note: SAB based om PMID 10823827

388. L-glutamine/L-asparagine Na-dependent exchange (Gln-L in)
   sodium(1+) [extracellular space] + L-asparagine [cytoplasm] + L-glutamine [extracellular space] -> sodium(1+) [cytoplasm] + L-asparagine [extracellular space] + L-glutamine [cytoplasm]
   Genes: SLC1A5 [HGNC:10943]
   Evidence: PMID 14530974
   Note: SAB see Kanai and Hediger 2004 (2003), PMID 14530974

389. L-glutamine/L-asparagine Na-dependent exchange (Asn-L in)
   sodium(1+) [extracellular space] + L-asparagine [extracellular space] + L-glutamine [cytoplasm] -> sodium(1+) [cytoplasm] + L-asparagine [cytoplasm] + L-glutamine [extracellular space]
   Genes: SLC1A5 [HGNC:10943]
   Evidence: PMID 14530974
   Note: SAB see Kanai and Hediger 2004 (2003), PMID 14530974

390. L-serine/L-asparagine Na-dependent exchange (Ser-L in)
   sodium(1+) [extracellular space] + L-asparagine [cytoplasm] + L-serine [extracellular space] -> sodium(1+) [cytoplasm] + L-asparagine [extracellular space] + L-serine [cytoplasm]
   Genes: SLC1A5 [HGNC:10943]
   Evidence: PMID 14530974
   Note: SAB see Kanai and Hediger 2004 (2003), PMID 14530974

391. L-serine/L-asparagine Na-dependent exchange (Asn-L in)
   sodium(1+) [extracellular space] + L-asparagine [extracellular space] + L-serine [cytoplasm] -> sodium(1+) [cytoplasm] + L-asparagine [cytoplasm] + L-serine [extracellular space]
   Genes: SLC1A5 [HGNC:10943]
   Evidence: PMID 14530974
   Note: SAB see Kanai and Hediger 2004 (2003), PMID 14530974

392. L-threonine/L-asparagine Na-dependent exchange (Thr-L in)
   sodium(1+) [extracellular space] + L-asparagine [cytoplasm] + L-threonine [extracellular space] -> sodium(1+) [cytoplasm] + L-asparagine [extracellular space] + L-threonine [cytoplasm]
   Genes: SLC1A5 [HGNC:10943]
   Evidence: PMID 14530974
   Note: SAB see Kanai and Hediger 2004 (2003), PMID 14530974

393. L-asparagine transport in via sodium symport
   sodium(1+) [extracellular space] + L-asparagine [extracellular space] -> sodium(1+) [cytoplasm] + L-asparagine [cytoplasm]
   Genes: SLC6A14 [HGNC:11047] or SLC38A1 [HGNC:13447] or SLC38A2 [HGNC:13448] or (ACE2 [HGNC:13557] and SLC6A19 [HGNC:27960]) or SLC38A4 [HGNC:14679] or (SLC6A19 [HGNC:27960] and CLTRN [HGNC:29437])
   Evidence: PMID 10747860, 10891391, 10930503, 11325958, 11342143, 11414754

394. Amino Acid-Polyamine-Organocation (APC) TCDB:2.A.3.8.1
   L-asparagine [cytoplasm] + glycine [extracellular space] <-> L-asparagine [extracellular space] + glycine [cytoplasm]
   Genes: SLC7A5 [HGNC:11063]
   Evidence: PMID 14770309, 14770310

395. L-threonine/L-asparagine Na-dependent exchange (Asn-L in)
   sodium(1+) [extracellular space] + L-asparagine [extracellular space] + L-threonine [cytoplasm] -> sodium(1+) [cytoplasm] + L-asparagine [cytoplasm] + L-threonine [extracellular space]
   Genes: SLC1A5 [HGNC:10943]
   Evidence: PMID 14530974
   Note: SAB see Kanai and Hediger 2004 (2003), PMID 14530974

396. Amino Acid-Polyamine-Organocation (APC) TCDB:2.A.3.8.1
   L-asparagine [cytoplasm] + L-glutamine [extracellular space] <-> L-asparagine [extracellular space] + L-glutamine [cytoplasm]
   Genes: SLC7A5 [HGNC:11063]
   Evidence: PMID 14770309, 14770310

397. Amino Acid-Polyamine-Organocation (APC) TCDB:2.A.3.8.1
   L-asparagine [cytoplasm] + L-serine [extracellular space] <-> L-asparagine [extracellular space] + L-serine [cytoplasm]
   Genes: SLC7A5 [HGNC:11063]
   Evidence: PMID 14770309, 14770310

398. Amino Acid-Polyamine-Organocation (APC) TCDB:2.A.3.8.1
   L-asparagine [cytoplasm] + L-methionine [extracellular space] <-> L-asparagine [extracellular space] + L-methionine [cytoplasm]
   Genes: SLC7A5 [HGNC:11063]
   Evidence: PMID 14770309, 14770310

399. Amino Acid-Polyamine-Organocation (APC) TCDB:2.A.3.8.1
   L-asparagine [cytoplasm] + L-tryptophan [extracellular space] <-> L-asparagine [extracellular space] + L-tryptophan [cytoplasm]
   Genes: SLC7A5 [HGNC:11063] and SLC3A2 [HGNC:11026]
   Evidence: PMID 14770309, 14770310

400. Amino Acid-Polyamine-Organocation (APC) TCDB:2.A.3.8.1
   L-asparagine [cytoplasm] + L-tyrosine [extracellular space] <-> L-asparagine [extracellular space] + L-tyrosine [cytoplasm]
   Genes: SLC7A5 [HGNC:11063]
   Evidence: PMID 14770309, 14770310

401. Amino Acid-Polyamine-Organocation (APC) TCDB:2.A.3.8.1
   L-asparagine [cytoplasm] + L-cysteine [extracellular space] <-> L-asparagine [extracellular space] + L-cysteine [cytoplasm]
   Genes: SLC7A5 [HGNC:11063]
   Evidence: PMID 14770309, 14770310

402. Amino Acid-Polyamine-Organocation (APC) TCDB:2.A.3.8.1
   L-asparagine [cytoplasm] + L-leucine [extracellular space] <-> L-asparagine [extracellular space] + L-leucine [cytoplasm]
   Genes: SLC7A5 [HGNC:11063]
   Evidence: PMID 14770309, 14770310

403. Amino Acid-Polyamine-Organocation (APC) TCDB:2.A.3.8.1
   L-asparagine [cytoplasm] + L-proline [extracellular space] <-> L-asparagine [extracellular space] + L-proline [cytoplasm]
   Genes: SLC7A5 [HGNC:11063]
   Evidence: PMID 14770309, 14770310

404. Amino Acid-Polyamine-Organocation (APC) TCDB:2.A.3.8.1
   L-asparagine [extracellular space] + L-valine [cytoplasm] <-> L-asparagine [cytoplasm] + L-valine [extracellular space]
   Genes: SLC7A5 [HGNC:11063]
   Evidence: PMID 14770309, 14770310

405. Amino Acid-Polyamine-Organocation (APC) TCDB:2.A.3.8.1
   L-asparagine [extracellular space] + L-threonine [cytoplasm] <-> L-asparagine [cytoplasm] + L-threonine [extracellular space]
   Genes: SLC7A5 [HGNC:11063]
   Evidence: PMID 14770309, 14770310

406. Amino Acid-Polyamine-Organocation (APC) TCDB:2.A.3.8.1
   L-asparagine [extracellular space] + L-homoserine [cytoplasm] <-> L-asparagine [cytoplasm] + L-homoserine [extracellular space]
   Genes: SLC7A5 [HGNC:11063]
   Evidence: PMID 14770309, 14770310

407. Amino Acid-Polyamine-Organocation (APC) TCDB:2.A.3.8.1
   L-asparagine [extracellular space] + L-isoleucine [cytoplasm] <-> L-asparagine [cytoplasm] + L-isoleucine [extracellular space]
   Genes: SLC7A5 [HGNC:11063]
   Evidence: PMID 14770309, 14770310

408. Y+LAT2 Utilized transport
   sodium(1+) [extracellular space] + L-asparagine [cytoplasm] + glycine [extracellular space] -> sodium(1+) [cytoplasm] + L-asparagine [extracellular space] + glycine [cytoplasm]
   Genes: SLC7A6 [HGNC:11064]
   Evidence: PMID 14770309, 14770310

409. Y+LAT2 Utilized transport
   sodium(1+) [extracellular space] + L-asparagine [extracellular space] + glycine [cytoplasm] -> sodium(1+) [cytoplasm] + L-asparagine [cytoplasm] + glycine [extracellular space]
   Genes: SLC7A6 [HGNC:11064]
   Evidence: PMID 14770309, 14770310

410. Y+LAT2 Utilized transport
   sodium(1+) [extracellular space] + L-asparagine [cytoplasm] + L-methionine [extracellular space] -> sodium(1+) [cytoplasm] + L-asparagine [extracellular space] + L-methionine [cytoplasm]
   Genes: SLC7A6 [HGNC:11064]
   Evidence: PMID 14770309, 14770310

411. Y+LAT2 Utilized transport
   sodium(1+) [extracellular space] + L-asparagine [extracellular space] + L-methionine [cytoplasm] -> sodium(1+) [cytoplasm] + L-asparagine [cytoplasm] + L-methionine [extracellular space]
   Genes: SLC7A6 [HGNC:11064]
   Evidence: PMID 14770309, 14770310

412. Y+LAT2 Utilized transport
   sodium(1+) [extracellular space] + L-asparagine [cytoplasm] + L-tryptophan [extracellular space] -> sodium(1+) [cytoplasm] + L-asparagine [extracellular space] + L-tryptophan [cytoplasm]
   Genes: SLC7A6 [HGNC:11064]
   Evidence: PMID 14770309, 14770310

413. Y+LAT2 Utilized transport
   sodium(1+) [extracellular space] + L-asparagine [extracellular space] + L-tryptophan [cytoplasm] -> sodium(1+) [cytoplasm] + L-asparagine [cytoplasm] + L-tryptophan [extracellular space]
   Genes: SLC7A6 [HGNC:11064]
   Evidence: PMID 14770309, 14770310

414. Y+LAT2 Utilized transport
   sodium(1+) [extracellular space] + L-asparagine [cytoplasm] + L-phenylalanine [extracellular space] -> sodium(1+) [cytoplasm] + L-asparagine [extracellular space] + L-phenylalanine [cytoplasm]
   Genes: SLC7A6 [HGNC:11064]
   Evidence: PMID 14770309, 14770310

415. Y+LAT2 Utilized transport
   sodium(1+) [extracellular space] + L-asparagine [extracellular space] + L-phenylalanine [cytoplasm] -> sodium(1+) [cytoplasm] + L-asparagine [cytoplasm] + L-phenylalanine [extracellular space]
   Genes: SLC7A6 [HGNC:11064]
   Evidence: PMID 14770309, 14770310

416. Y+LAT2 Utilized transport
   sodium(1+) [extracellular space] + L-asparagine [cytoplasm] + L-tyrosine [extracellular space] -> sodium(1+) [cytoplasm] + L-asparagine [extracellular space] + L-tyrosine [cytoplasm]
   Genes: SLC7A6 [HGNC:11064]
   Evidence: PMID 14770309, 14770310

417. Y+LAT2 Utilized transport
   sodium(1+) [extracellular space] + L-asparagine [extracellular space] + L-tyrosine [cytoplasm] -> sodium(1+) [cytoplasm] + L-asparagine [cytoplasm] + L-tyrosine [extracellular space]
   Genes: SLC7A6 [HGNC:11064]
   Evidence: PMID 14770309, 14770310

418. Y+LAT2 Utilized transport
   sodium(1+) [extracellular space] + L-asparagine [cytoplasm] + L-leucine [extracellular space] -> sodium(1+) [cytoplasm] + L-asparagine [extracellular space] + L-leucine [cytoplasm]
   Genes: SLC7A6 [HGNC:11064]
   Evidence: PMID 14770309, 14770310

419. Y+LAT2 Utilized transport
   sodium(1+) [extracellular space] + L-asparagine [extracellular space] + L-leucine [cytoplasm] -> sodium(1+) [cytoplasm] + L-asparagine [cytoplasm] + L-leucine [extracellular space]
   Genes: SLC7A6 [HGNC:11064]
   Evidence: PMID 14770309, 14770310

420. Y+LAT2 Utilized transport
   sodium(1+) [extracellular space] + L-asparagine [cytoplasm] + L-proline [extracellular space] -> sodium(1+) [cytoplasm] + L-asparagine [extracellular space] + L-proline [cytoplasm]
   Genes: SLC7A6 [HGNC:11064]
   Evidence: PMID 14770309, 14770310

421. Y+LAT2 Utilized transport
   sodium(1+) [extracellular space] + L-asparagine [extracellular space] + L-proline [cytoplasm] -> sodium(1+) [cytoplasm] + L-asparagine [cytoplasm] + L-proline [extracellular space]
   Genes: SLC7A6 [HGNC:11064]
   Evidence: PMID 14770309, 14770310

422. Y+LAT2 Utilized transport
   sodium(1+) [extracellular space] + L-asparagine [cytoplasm] + L-valine [extracellular space] -> sodium(1+) [cytoplasm] + L-asparagine [extracellular space] + L-valine [cytoplasm]
   Genes: SLC7A6 [HGNC:11064]
   Evidence: PMID 14770309, 14770310

423. Y+LAT2 Utilized transport
   sodium(1+) [extracellular space] + L-asparagine [extracellular space] + L-valine [cytoplasm] -> sodium(1+) [cytoplasm] + L-asparagine [cytoplasm] + L-valine [extracellular space]
   Genes: SLC7A6 [HGNC:11064]
   Evidence: PMID 14770309, 14770310

424. Y+LAT2 Utilized transport
   sodium(1+) [extracellular space] + L-asparagine [cytoplasm] + L-homoserine [extracellular space] -> sodium(1+) [cytoplasm] + L-asparagine [extracellular space] + L-homoserine [cytoplasm]
   Genes: SLC7A6 [HGNC:11064]
   Evidence: PMID 14770309, 14770310

425. Y+LAT2 Utilized transport
   sodium(1+) [extracellular space] + L-asparagine [extracellular space] + L-homoserine [cytoplasm] -> sodium(1+) [cytoplasm] + L-asparagine [cytoplasm] + L-homoserine [extracellular space]
   Genes: SLC7A6 [HGNC:11064]
   Evidence: PMID 14770309, 14770310

426. Y+LAT2 Utilized transport
   sodium(1+) [extracellular space] + L-asparagine [cytoplasm] + L-isoleucine [extracellular space] -> sodium(1+) [cytoplasm] + L-asparagine [extracellular space] + L-isoleucine [cytoplasm]
   Genes: SLC7A6 [HGNC:11064]
   Evidence: PMID 14770309, 14770310

427. Y+LAT2 Utilized transport
   sodium(1+) [extracellular space] + L-asparagine [extracellular space] + L-isoleucine [cytoplasm] -> sodium(1+) [cytoplasm] + L-asparagine [cytoplasm] + L-isoleucine [extracellular space]
   Genes: SLC7A6 [HGNC:11064]
   Evidence: PMID 14770309, 14770310

428. Amino Acid-Polyamine-Organocation (APC) TCDB:2.A.3.8.15
   L-asparagine [cytoplasm] + L-lysinium(1+) [extracellular space] -> L-asparagine [extracellular space] + L-lysinium(1+) [cytoplasm]
   Genes: SLC7A9 [HGNC:11067]
   Evidence: PMID 14770309, 14770310

429. Y+LAT2 Utilized transport
   sodium(1+) [extracellular space] + L-asparagine [extracellular space] + L-lysinium(1+) [cytoplasm] -> sodium(1+) [cytoplasm] + L-asparagine [cytoplasm] + L-lysinium(1+) [extracellular space]
   Genes: SLC7A6 [HGNC:11064]
   Evidence: PMID 14770309, 14770310

430. Amino Acid-Polyamine-Organocation (APC) TCDB:2.A.3.8.15
   L-asparagine [cytoplasm] + ornithine [extracellular space] -> ornithine [cytoplasm] + L-asparagine [extracellular space]
   Genes: SLC7A9 [HGNC:11067]
   Evidence: PMID 14770309, 14770310

431. Y+LAT2 Utilized transport
   sodium(1+) [extracellular space] + ornithine [cytoplasm] + L-asparagine [extracellular space] -> sodium(1+) [cytoplasm] + L-asparagine [cytoplasm] + ornithine [extracellular space]
   Genes: SLC7A6 [HGNC:11064]
   Evidence: PMID 14770309, 14770310

432. Amino Acid-Polyamine-Organocation (APC) TCDB:2.A.3.8.15
   L-asparagine [cytoplasm] + L-histidine [extracellular space] -> L-asparagine [extracellular space] + L-histidine [cytoplasm]
   Genes: SLC7A9 [HGNC:11067]
   Evidence: PMID 14770309, 14770310

433. Y+LAT2 Utilized transport
   sodium(1+) [extracellular space] + L-asparagine [extracellular space] + L-histidine [cytoplasm] -> sodium(1+) [cytoplasm] + L-asparagine [cytoplasm] + L-histidine [extracellular space]
   Genes: SLC7A6 [HGNC:11064]
   Evidence: PMID 14770309, 14770310

434. Amino Acid-Polyamine-Organocation (APC) TCDB:2.A.3.8.15
   L-asparagine [cytoplasm] + L-citrulline [extracellular space] -> L-asparagine [extracellular space] + L-citrulline [cytoplasm]
   Genes: SLC7A9 [HGNC:11067]
   Evidence: PMID 14770309, 14770310

435. Y+LAT2 Utilized transport
   sodium(1+) [extracellular space] + L-asparagine [extracellular space] + L-citrulline [cytoplasm] -> sodium(1+) [cytoplasm] + L-asparagine [cytoplasm] + L-citrulline [extracellular space]
   Genes: SLC7A6 [HGNC:11064]
   Evidence: PMID 14770309, 14770310

436. Major Facilitator(MFS) TCDB:2.A.1.44.1
   L-asparagine [extracellular space] <-> L-asparagine [cytoplasm]
   Genes: SLC43A1 [HGNC:9225]
   Evidence: PMID 10049700, 10574970, 11389679, 11557028, 11564694, 12824232, 12930836, 14574404, 16288981, 911815

437. Y+LAT2 Utilized transport
   L-citrulline [cytoplasm] + L-histidine [extracellular space] <-> L-histidine [cytoplasm] + L-citrulline [extracellular space]
   Genes: SLC7A6 [HGNC:11064]
   Evidence: PMID 14770309, 14770310

438. Amino Acid-Polyamine-Organocation (APC) TCDB:2.A.3.8.15
   glycine [cytoplasm] + L-citrulline [extracellular space] -> glycine [extracellular space] + L-citrulline [cytoplasm]
   Genes: SLC7A9 [HGNC:11067]
   Evidence: PMID 14770309, 14770310

439. Y+LAT2 Utilized transport
   sodium(1+) [extracellular space] + glycine [extracellular space] + L-citrulline [cytoplasm] -> sodium(1+) [cytoplasm] + glycine [cytoplasm] + L-citrulline [extracellular space]
   Genes: SLC7A6 [HGNC:11064]
   Evidence: PMID 14770309, 14770310

440. Amino Acid-Polyamine-Organocation (APC) TCDB:2.A.3.8.15
   L-glutamine [cytoplasm] + L-citrulline [extracellular space] -> L-glutamine [extracellular space] + L-citrulline [cytoplasm]
   Genes: SLC7A9 [HGNC:11067]
   Evidence: PMID 14770309, 14770310

441. Y+LAT2 Utilized transport
   sodium(1+) [extracellular space] + L-glutamine [extracellular space] + L-citrulline [cytoplasm] -> sodium(1+) [cytoplasm] + L-glutamine [cytoplasm] + L-citrulline [extracellular space]
   Genes: SLC7A6 [HGNC:11064]
   Evidence: PMID 14770309, 14770310

442. Amino Acid-Polyamine-Organocation (APC) TCDB:2.A.3.8.15
   L-serine [cytoplasm] + L-citrulline [extracellular space] -> L-serine [extracellular space] + L-citrulline [cytoplasm]
   Genes: SLC7A9 [HGNC:11067]
   Evidence: PMID 14770309, 14770310

443. Y+LAT2 Utilized transport
   sodium(1+) [extracellular space] + L-serine [extracellular space] + L-citrulline [cytoplasm] -> sodium(1+) [cytoplasm] + L-serine [cytoplasm] + L-citrulline [extracellular space]
   Genes: SLC7A6 [HGNC:11064]
   Evidence: PMID 14770309, 14770310

444. Amino Acid-Polyamine-Organocation (APC) TCDB:2.A.3.8.15
   L-methionine [cytoplasm] + L-citrulline [extracellular space] -> L-citrulline [cytoplasm] + L-methionine [extracellular space]
   Genes: SLC7A9 [HGNC:11067]
   Evidence: PMID 14770309, 14770310

445. Y+LAT2 Utilized transport
   sodium(1+) [extracellular space] + L-citrulline [cytoplasm] + L-methionine [extracellular space] -> sodium(1+) [cytoplasm] + L-methionine [cytoplasm] + L-citrulline [extracellular space]
   Genes: SLC7A6 [HGNC:11064]
   Evidence: PMID 14770309, 14770310

446. Amino Acid-Polyamine-Organocation (APC) TCDB:2.A.3.8.15
   L-tryptophan [cytoplasm] + L-citrulline [extracellular space] -> L-citrulline [cytoplasm] + L-tryptophan [extracellular space]
   Genes: SLC7A9 [HGNC:11067]
   Evidence: PMID 14770309, 14770310

447. Y+LAT2 Utilized transport
   sodium(1+) [extracellular space] + L-citrulline [cytoplasm] + L-tryptophan [extracellular space] -> sodium(1+) [cytoplasm] + L-tryptophan [cytoplasm] + L-citrulline [extracellular space]
   Genes: SLC7A6 [HGNC:11064]
   Evidence: PMID 14770309, 14770310

448. Amino Acid-Polyamine-Organocation (APC) TCDB:2.A.3.8.15
   L-phenylalanine [cytoplasm] + L-citrulline [extracellular space] -> L-citrulline [cytoplasm] + L-phenylalanine [extracellular space]
   Genes: SLC7A9 [HGNC:11067]
   Evidence: PMID 14770309, 14770310

449. Y+LAT2 Utilized transport
   sodium(1+) [extracellular space] + L-citrulline [cytoplasm] + L-phenylalanine [extracellular space] -> sodium(1+) [cytoplasm] + L-phenylalanine [cytoplasm] + L-citrulline [extracellular space]
   Genes: SLC7A6 [HGNC:11064]
   Evidence: PMID 14770309, 14770310

450. Amino Acid-Polyamine-Organocation (APC) TCDB:2.A.3.8.15
   L-tyrosine [cytoplasm] + L-citrulline [extracellular space] -> L-citrulline [cytoplasm] + L-tyrosine [extracellular space]
   Genes: SLC7A9 [HGNC:11067]
   Evidence: PMID 14770309, 14770310

451. Y+LAT2 Utilized transport
   sodium(1+) [extracellular space] + L-citrulline [cytoplasm] + L-tyrosine [extracellular space] -> sodium(1+) [cytoplasm] + L-tyrosine [cytoplasm] + L-citrulline [extracellular space]
   Genes: SLC7A6 [HGNC:11064]
   Evidence: PMID 14770309, 14770310